dicer pathway
Signed pathway graph from BioCarta. Organism: Homo sapiens.

DICER1 activates or gives rise to (+) siRNA
RISC promotes (+) RNA fragment catabolic process (process)
dsRNA activates or gives rise to (+) siRNA
siRNA promotes (+) RNA fragment catabolic process (process)

Genes (1): DICER1